Plasma membrane;Primary cilium tip;Primary cilium transition zone;Principal piece
Organism: Homo sapiens
Source: HPA subcellular, main location

Members (4):
- CAMK2A, CAMK2B, CAMK2D, CAMK2G